Two major modes of IL‐6 signaling
The “Reducing Inflammation for Greater Health Trial (RIGHT)” Study—Concept, Rationale, and Design. Sebastian E. Sattui, et al. J Am Geriatr Soc. 2026 Jan 10;74(3). PMC12968359, F3

Schematic of two major modes of IL‐6 signaling. In cells that express IL‐6R, ligand binding (canonical or cis‐signaling) activates a number of signaling cascades including the JAK/STAT pathway, culminating in an induction of gene expression, including increased production of CRP (left panel). Cells lacking IL‐6R can also respond to IL‐6 via soluble receptor‐IL‐6 complexes (trans‐signaling) (right panel). Clazakizumab can inhibit both modes of IL‐6 signaling (middle and right panel). CRP = C‐reactive protein; IL‐6 = interleukin‐6; IL‐6R = interleukin‐6 receptor; sIL‐6R = soluble IL‐6 receptor

Candidate Homo sapiens genes, from OCR of the figure and alias matching: CISH, IL6, TRA-TGC7-1, IL6ST, LRPPRC, IL6R, SOAT1, STAT1, STAT2, STAT3, STAT4, STAT6, STAT5A, STAT5B, JAK1, JAK2, JAK3, TYK2, CRP, CSRP1, PPIAP10
